Faah (MGI:MGI:109609)
Organism: Mus musculus
Type: Gene Ontology causal activity model

Annotated activities:
- Faah has monoacylglycerol lipase activity [PMID 20657592]